Pathway figure: RNA pathogenesis via Toll-like receptor-activated inflammation in expanded repeat neurodegenerative diseases.
Paper: RNA pathogenesis via Toll-like receptor-activated inflammation in expanded repeat neurodegenerative diseases. Robert I. Richards, et al. Front Mol Neurosci. 2013;6:25. PMC3763583, F4
Text mining of the figure suggests these Drosophila melanogaster genes: as, Rbp, cag, double

Caption: Hypothesis: expanded repeat neurodegenerative diseases are caused by the TLR recognition (and resultant innate inflammatory response) of repeat RNA as “non-self” due to their paucity of “self” modification that is exposed upon Dicer processing of double-strand RNA. Open circles represent sequence motifs for RNA modifying proteins; filled circles represent the modification of RNA at these specific sequence motifs (e.g., by methylation or A > I editing). Dicer is required for pathology in the Drosophila model and cleaves long high copy number repeat RNA down to 21mers [mainly r(CAG)7 mers; ]. These r(CAG)7 mers are, therefore, unmodified and recognized by TLRs as “non-self.” Toll-like receptor pathways (most probably the endosomal TLR3 receptor) are required for pathology (), through activation of the innate inflammatory pathway. Autophagy reduces pathology, possibly by metabolizing r(CAG)7 mers.
